Organism: Lactobacillus delbrueckii subsp. bulgaricus ATCC BAA-365
Source: RegPrecise 3
Regulator type: RNA regulatory element
Size: 1 genes in 1 operons
Method: comparative genomics reconstruction; positions are relative to the first gene's start codon

Regulated operons:
Operon valS
  Element: ACAAAGCCAAGATCA... at -231 (score 63.7)
  valS (LBUL_0659): Valyl-tRNA synthetase (EC 6.1.1.9)

Regulon: T-box(Val) regulon
Biological process: Amino acid metabolism
Effector: Val-tRNA
Regulator family: RF00230
Regulog: T-box(Val) - Lactobacillaceae
